# octaprenyl diphosphate synthase (Octaprenyl-diphosphate synthase, ispB, UniProt P0AD57)

Organism: Escherichia coli K-12
Cofactors: Magnesium
EC: 2.5.1.90
Copies in the complex: 2

## Function
Involved in isoprenoid biosynthetic process. Supplies octaprenyl diphosphate, the precursor for the side chain of the isoprenoid quinones ubiquinone and menaquinone.

## Reactions catalysed
Farnesyl pyrophosphate + 5 Isopentenyl pyrophosphate => 5 Pyrophosphate + Octaprenyl diphosphate